KLF10: innate immunity interactions
Curated in InnateDB. Organism: Homo sapiens.

ELAVL1 interacts with KLF10 (physical association; KLF10 rna). coimmunoprecipitation, fibroblast, lung cell line, PMID 19289500
KLF10 interacts with EGR1 (physical association; KLF10 dna). chromatin immunoprecipitation assay, lymphocyte, chronic myeloid leukemia cell line, PMID 20690147
NME2 interacts with KLF10 (physical association; KLF10 dna). chromatin immunoprecipitation assay, epithelial cell of lung, lung adenocarcinoma cell line, PMID 25249619